Vecuronium Bromide
Mus musculus, Comparative Toxicogenomics Database, MeSH D014673

Interactions in context:
- Vecuronium Bromide inhibits the reaction [Nicotine results in decreased expression of CYP11A1 mRNA] (PMID 31846720)
- Vecuronium Bromide inhibits the reaction [Nicotine results in decreased expression of CYP11A1 protein] (PMID 31846720)
- Vecuronium Bromide inhibits the reaction [Nicotine results in increased expression of HDAC4 mRNA] (PMID 31846720)
- Vecuronium Bromide inhibits the reaction [Nicotine results in increased expression of HDAC4 protein] (PMID 31846720)
- Vecuronium Bromide inhibits the reaction [Nicotine results in decreased expression of STAR mRNA] (PMID 31846720)
- Vecuronium Bromide inhibits the reaction [Nicotine results in decreased expression of STAR protein] (PMID 31846720)

Effects on cell and tissue processes:
- Vecuronium Bromide inhibits the reaction [[Nicotine results in decreased testosterone biosynthetic process] which results in decreased abundance of Testosterone], in Leydig Cells, Cell Line, Tumor (PMID 31846720)
